Glycan: GD1a-KDN
KEGG glycan G01836
Also called: (Gal)2 (GalNAc)1 (Glc)1 (Kdn)2 (Cer)1

[Properties]
  Mass: 1190 (Cer)
  Composition: (Gal)2 (GalNAc)1 (Glc)1 (Kdn)2 (Cer)1

[Cross-references]
  CCSD
  GlyTouCan: G87111CL
  JCGGDB: JCGG-STR023177
  GlycoEpitope: EP0104
